(R)-4-deoxygadusol (cpd34182) in ModelSEED biochemistry

formula C8H11O5, charge -1, mass 188.18; SMILES COC1=C([O-])C[C@](O)(CO)CC1=O; InChIKey ZONRIYAALKITGT-MRVPVSSYSA-M

MetaCyc CPD-18776

Formed in:
- S-Adenosyl-L-methionine + (5R)-2,3,5-trihydroxy-5-(hydroxymethyl)cyclohex-2-en-1-one <=> S-Adenosyl-homocysteine + H+ + (R)-4-deoxygadusol (rxn46765)
Consumed in:
- (R)-4-deoxygadusol <=> (S)-4-deoxygadusol (rxn46989)